Aryl hydrocarbon receptor (AhR) pathway
Aryl Hydrocarbon Receptor Connects Inflammation to Breast Cancer. Tiziana Guarnieri. Int J Mol Sci. 2020 Aug;21(15):5264. PMC7432832, F1

The Aryl hydrocarbon receptor (AhR) pathway. This transcription factor usually resides in the cytoplasm, where it associates with some inactivating molecules: two HSPs90s, one XAP2 or AIP, one HSP90 co-chaperone protein named p23, one pp60(c-src). Once it binds a ligand, XAP2 leaves the complex that moves to the nucleus. Here, the two HSP-90s, p23 and pp60-src drop AhR that binds to ARNT. This new complex is now ready to interact with XRE of genes like CYP1A1, CYP1A2, CYP1B1 and AHRR, usually containing the sequences 5’-GCGTG-3′ or 5′-ACGTG-3′. AhR also targets NC-XREs, which bind AhR, while not containing the canonical consensus sequence. Just before the transcription starts, AhR moves from XREs, is translated out of the nucleus by XPO1 (not shown) and is degraded in the cytoplasm by 26S ubiquitin–proteasome. AhRR = Aryl Hydrocarbon Receptor Repressor; AIP = Immunophilin-like Ah Receptor-interacting protein); ARNT = Aryl Hydrocarbon Nuclear Translocator; CYP1A1 = Cytochrome P450 Family 1 Subfamily A Member 1; CYP1A2 = Cytochrome P450 Family 1 Subfamily A Member 2; CYP1B1 = Cytochrome P450 Family 1 Subfamily B Member 1; HSPs90 = Heat Shock Proteins 90; NC-XRE = Nonconsensus Response Element; p23 = Proteolytically Resistant 23-kDa protein; pp60(c-src) = Proto-oncogene tyrosine-protein kinase 60 (Sarcoma); XAP2 = Hepatitis B virus X-Associated Protein 2; XPO1 = Exportin 1; XRE = Xenobiotic Response Element.

Text mining of the figure suggests these Homo sapiens genes: AHR, AHRR, ARNT
